iCstr1054FB23 (BioModels MODEL2304270001): Reactions with no subsystem (part 6 of 8)
Organism: Corynebacterium striatum
1228 reactions and 418 genes.

757. 3 hydroxyacyl CoA dehydrogenase  3 oxo  4Z  decenyl CoA
   3 Hydroxy 4Z decenoyl CoA + NAD+ -> 3 oxo 4Z decenoyl CoA + H+ + NADH  (default)
   Genes: I6I11_00375

758. 3R  3 Hydroxyacyl CoANADP oxidoreductase
   3 oxo 4Z decenoyl CoA + H+ + NADPH <-> 3 Hydroxy 4Z decenoyl CoA + NADP+  (default)

759. R hydroxy phenyl acyl CoA thioesterase  C101
   3 Hydroxy 4Z decenoyl CoA + H2O -> 3 Hydroxy 4Z decenic acid + CoA + H+  (default)
   Genes: I6I11_03225

760. R 3 Hydroxyacid Acyl CoA Synthetase  C101
   3 Hydroxy 4Z decenic acid + ATP + CoA -> 3 Hydroxy 4Z decenoyl CoA + AMP + Diphosphate  (default)

761. S 3 Hydroxyacetylthio acid transport diffusion C40  extracellularperiplasm
   3 Hydroxy 4 acetylthiobutanoic acid (3h4atb_p) <-> 3 Hydroxy 4 acetylthiobutanoic acid (3h4atb_e)  (default)

762. HBCH
   (S)-3-Hydroxybutanoyl-CoA + 4 H+ -> Crotonyl-CoA + H2O  (default)
   Genes: I6I11_08695

763. VACOAI_2
   4 H+ + Vinylacetyl-CoA <-> Crotonyl-CoA  (default)

764. (3R)-3-Hydroxybutanoyl-CoA hydro-lyase, EC 4.2.1.55
   (R)-3-Hydroxybutyryl-CoA <-> Crotonoyl-CoA + H2O  (default)
   Genes: I6I11_08695
   MetaNetX MNXR94890

765. R hydroxy acyl CoA thioesterase  C40
   (R)-3-Hydroxybutyryl-CoA + H2O -> (R)-3-Hydroxybutanoate + CoA + H+  (default)
   Genes: I6I11_03225

766. 3-hydroxycinnamic acid transport via diffusion (extracellular to periplasm)
   3-hydroxycinnamic acid (3hcinnm_e) <-> 3-hydroxycinnamic acid (3hcinnm_p)  (default)
   MetaNetX MNXR100571

767. 3-hydroxycinnamic acid transport via proton symport, reversible (periplasm)
   3-hydroxycinnamic acid (3hcinnm_p) + H+ (h_p) -> 3-hydroxycinnamic acid (3hcinnm_c) + H+ (h_c)  (default)
   Genes: I6I11_06785
   MetaNetX MNXR100570

768. Bicarbonate transport via diffusion (extracellular to periplasm)
   Bicarbonate (hco3_e) <-> Bicarbonate (hco3_p)  (default)
   Rhea 28695, 28696; MetaNetX MNXR100484

769. Bicarbonate transport via ABC system (periplasm)
   ATP + H2O + Bicarbonate -> ADP + H+ + Bicarbonate + Phosphate  (default)
   Genes: I6I11_08595
   MetaNetX MNXR96227

770. MCTC_1
   3-Methylbut-2-enoyl-CoA + ATP + Bicarbonate -> 3-Methylglutaconyl-CoA + ADP + Phosphate + H+  (default)
   Genes: I6I11_04555

771. Methylglutaconyl-CoA hydratase, EC 4.2.1.18
   3-Methylglutaconyl-CoA + H2O <-> Hydroxymethylglutaryl CoA  (default)
   MetaNetX MNXR101513

772. HMGL_2
   Hydroxymethylglutaryl CoA -> Acetoacetate + Acetyl-CoA  (default)
   Genes: I6I11_08695

773. L Histidinylglycine transport via diffusion  extracellular to periplasm
   L histidinylglycine (hisgly_e) <-> L histidinylglycine (hisgly_p)  (default)

774. L Histidinylglycine  His Gly  transport via ABC system  periplasm
   ATP + H2O + L histidinylglycine -> ADP + H+ + L histidinylglycine + Phosphate  (default)
   Genes: (I6I11_05585 and I6I11_05590) or (I6I11_05585 and I6I11_05590 and I6I11_05580)

775. Aminopeptidase  His Gly
   H2O + L histidinylglycine -> Glycine + L-Histidine  (default)
   Genes: I6I11_04860

776. L Histidinylhistidine transport via diffusion  extracellular to periplasm
   L histidinylhistidine (hishis_e) <-> L histidinylhistidine (hishis_p)  (default)

777. L Histidinylhistidine  His His  transport via ABC system  periplasm
   ATP + H2O + L histidinylhistidine -> ADP + H+ + L histidinylhistidine + Phosphate  (default)
   Genes: (I6I11_05585 and I6I11_05590) or (I6I11_05585 and I6I11_05590 and I6I11_05580)

778. Aminopeptidase  His His
   H2O + L histidinylhistidine -> 2 L-Histidine  (default)
   Genes: I6I11_04860

779. L-histidine transport via ABC system, EC 3.6.3.21
   ATP + H2O + L-Histidine -> ADP + H+ + L-Histidine + Phosphate  (default)
   Genes: I6I11_02985 or I6I11_02990
   Rhea 29891, 29892; MetaNetX MNXR100644

780. L-histidine transport via diffusion (extracellular to periplasm)
   L-Histidine (his__L_e) <-> L-Histidine (his__L_p)  (default)
   MetaNetX MNXR100649

781. L-histidine transport via ABC system (periplasm), EC 3.6.3.21
   ATP + H2O + L-Histidine -> ADP + H+ + L-Histidine + Phosphate  (default)
   Genes: I6I11_02990 or I6I11_03840
   Rhea 29891, 29892; MetaNetX MNXR100644

782. 2-hydroxy-6-ketononotrienedioate hydrolase, EC 3.7.1.14
   H2O + 2-hydroxy-6-ketononatrienedioate -> Fumarate + H+ + 2-Oxopent-4-enoate  (default)
   MetaNetX MNXR138519

783. 2-oxopent-4-enoate hydratase, EC 4.2.1.80
   H2O + 2-Oxopent-4-enoate -> 4-Hydroxy-2-oxopentanoate  (default)
   Genes: I6I11_08950
   Rhea 22580, 22581; MetaNetX MNXR126136

784. Hydroxymethl pyrimidine phosphate ABC transport
   4-Amino-5-hydroxymethyl-2-methylpyrimidine + ATP + H2O -> 4-Amino-5-hydroxymethyl-2-methylpyrimidine + ADP + H+ + Phosphate  (default)
   Genes: I6I11_11355 and I6I11_11360

785. Na+/succinate symporter
   Sodium (na1_e) + Succinate (succ_e) -> Sodium (na1_c) + Succinate (succ_c)  (default)
   Genes: I6I11_09945

786. Ydroxyphenylacetate transport in via proton symporter
   4-Hydroxyphenylacetate (4hphac_e) + H+ (h_e) -> 4-Hydroxyphenylacetate (4hphac_c) + H+ (h_c)  (default)
   MetaNetX MNXR95020

787. 4 hydroxyphenylacetate 3 monooxygenase nadh, EC 1.14.14.9
   4-Hydroxyphenylacetate + H+ + NADH + O2 -> 3-4-Dihydroxyphenylacetate + H2O + NAD+  (default)
   MetaNetX MNXR95019

788. 3-phosphohydroxypyruvate phosphatase
   3-Phosphohydroxypyruvate + H2O -> Hydroxypyruvate + Phosphate  (default)
   Genes: I6I11_10365

789. 3-hydroxyacyl-CoA dehydrogenase (3-hydroxyacyl-CoA dehydrogenase (3-oxovaleryl-CoA))
   3-Ocopentanoyl-CoA + H+ + NADH <-> 3-Hydroxypentoyl-CoA + NAD+  (default)
   Genes: I6I11_08700 or I6I11_00375
   MetaNetX MNXR100745

790. 3-hydroxyacyl-CoA dehydratase (3-hydroxypentanoyl-CoA)
   3-Hydroxypentoyl-CoA <-> H2O + Pent-2-enoyl-CoA  (default)
   Genes: I6I11_08685 or I6I11_08695 or I6I11_00350
   MetaNetX MNXR105198

791. Hypoxanthine reversible transport via proton symport
   H+ (h_e) + Hypoxanthine (hxan_e) -> H+ (h_c) + Hypoxanthine (hxan_c)  (default)
   Genes: I6I11_13390
   MetaNetX MNXR100748

792. Hexanoate transport via diffusion (extracellular to periplasm)
   Hexanoate (n-C6:0) (hxa_e) <-> Hexanoate (n-C6:0) (hxa_p)  (default)
   MetaNetX MNXR100750

793. Fatty-acid-CoA ligase (hexanoate transport via vectoral Co-A coupling)
   ATP + CoA + H+ + Hexanoate (n-C6:0) -> AMP + H+ + Hexanoyl-CoA (n-C6:0CoA) + Diphosphate  (default)
   Genes: I6I11_10825 or I6I11_10835
   MetaNetX MNXR99204

794. L-idonate transport via diffusion (extracellular to periplasm)
   L-Idonate (idon__L_e) <-> L-Idonate (idon__L_p)  (default)
   MetaNetX MNXR100804

795. L-idonate transport via proton symport, reversible (periplasm), EC 3.6.3
   H+ (h_p) + L-Idonate (idon__L_p) -> H+ (h_c) + L-Idonate (idon__L_c)  (default)
   Genes: I6I11_12645
   Rhea 29571, 29572; MetaNetX MNXR100803

796. L-isoleucine transport via ABC system
   ATP + H2O + L-Isoleucine -> ADP + H+ + L-Isoleucine + Phosphate  (default)
   Genes: I6I11_02985 or I6I11_02990
   Rhea 29819, 29820; MetaNetX MNXR100821

797. L isoleucine reversible transport via proton symport
   H+ (h_e) + L-Isoleucine (ile__L_e) -> H+ (h_c) + L-Isoleucine (ile__L_c)  (default)
   Genes: I6I11_09055 or I6I11_05565 or (I6I11_09055 and I6I11_09060)
   MetaNetX MNXR100822

798. L-isoleucine transport via diffusion (extracellular to periplasm)
   L-Isoleucine (ile__L_e) <-> L-Isoleucine (ile__L_p)  (default)
   MetaNetX MNXR100824

799. L-isoleucine transport via ABC system (periplasm)
   ATP + H2O + L-Isoleucine -> ADP + H+ + L-Isoleucine + Phosphate  (default)
   Genes: I6I11_03840
   Rhea 29819, 29820; MetaNetX MNXR100821

800. Myo-Inositol transport (transport mechanism unknown - evidence from biolog data)
   Myo-Inositol (inost_e) <-> Myo-Inositol (inost_c)  (default)

801. Inositol transport in via ABC transport
   ATP + H2O + Myo-Inositol -> ADP + H+ + Myo-Inositol + Phosphate  (default)
   Genes: I6I11_03410
   MetaNetX MNXR100846

802. Inositol transport in via proton symport
   H+ (h_e) + Myo-Inositol (inost_e) -> H+ (h_c) + Myo-Inositol (inost_c)  (default)
   Genes: I6I11_06410
   MetaNetX MNXR100841

803. L-alanyl-L-glutamate transport via diffusion (extracellular to periplasm)
   L-alanine-L-glutamate (LalaLglu_e) <-> L-alanine-L-glutamate (LalaLglu_p)  (default)
   Rhea 35135, 35136; MetaNetX MNXR101005

804. L Alaninylglutamate  LalaLglu  transport via ABC system  periplasm
   L-alanine-L-glutamate + ATP + H2O -> L-alanine-L-glutamate + ADP + H+ + Phosphate  (default)
   Genes: (I6I11_05585 and I6I11_05590) or (I6I11_05585 and I6I11_05590 and I6I11_05580)

805. L-alanyl-gamma-L-glutamate peptidase, EC 3.4.13.18
   L-alanine-L-glutamate + H2O -> L-Alanine + L-Glutamate  (default)
   Genes: I6I11_04860
   Rhea 29335, 29336; MetaNetX MNXR101011

806. Lactose transport via proton symport
   H+ (h_e) + Lactose (lcts_e) -> H+ (h_c) + Lactose (lcts_c)  (default)
   Rhea 28867, 28868; MetaNetX MNXR101025

807. Lactose transport via proton aniport (periplasm)
   H+ (h_p) + Lactose (lcts_c) -> H+ (h_c) + Lactose (lcts_p)  (default)
   Genes: I6I11_12190
   Rhea 28863, 28864; MetaNetX MNXR101026

808. B-galactosidase, EC 3.2.1.108, 3.2.1.23
   H2O + Lactose -> D-Galactose + D-Glucose  (default)
   Rhea 10076, 10077; KEGG R01100, R06114; MetaNetX MNXR101000

809. D-galactose transport via ABC system (periplasm), EC 3.6.3.17
   ATP + D-Galactose + H2O -> ADP + D-Galactose + H+ + Phosphate  (default)
   Genes: I6I11_06220
   MetaNetX MNXR100023

810. D-galactose transport in via proton symport (periplasm)
   D-Galactose (gal_p) + H+ (h_p) -> D-Galactose (gal_c) + H+ (h_c)  (default)
   Genes: I6I11_06410
   Rhea 29019, 29020; MetaNetX MNXR100026

811. D-glucose transport via ABC system (periplasm), EC 3.6.3.17
   ATP + D-Glucose + H2O -> ADP + D-Glucose + H+ + Phosphate  (default)
   Genes: I6I11_06220
   MetaNetX MNXR100236

812. D-glucose transport in via proton symport (periplasm)
   D-Glucose (glc__D_p) + H+ (h_p) -> D-Glucose (glc__D_c) + H+ (h_c)  (default)
   Genes: I6I11_06410
   MetaNetX MNXR100238

813. Lactose transport via diffusion (extracellular to periplasm)
   Lactose (lcts_e) <-> Lactose (lcts_p)  (default)
   MetaNetX MNXR101027

814. Leucylleucine transport via diffusion  extracellular to periplasm
   Leucylleucine (leuleu_e) <-> Leucylleucine (leuleu_p)  (default)

815. L leucylleucine  leuleu  transport via ABC system  periplasm
   ATP + H2O + Leucylleucine -> ADP + H+ + Leucylleucine + Phosphate  (default)
   Genes: (I6I11_05585 and I6I11_05590) or (I6I11_05585 and I6I11_05590 and I6I11_05580)

816. L-leucine transport via ABC system
   ATP + H2O + L-Leucine -> ADP + H+ + L-Leucine + Phosphate  (default)
   Genes: I6I11_02985 or I6I11_02990
   Rhea 29807, 29808; MetaNetX MNXR101054

817. L leucine reversible transport via proton symport
   H+ (h_e) + L-Leucine (leu__L_e) -> H+ (h_c) + L-Leucine (leu__L_c)  (default)
   Genes: I6I11_09055 or I6I11_12865 or I6I11_05565 or (I6I11_09055 and I6I11_09060)
   MetaNetX MNXR101055

818. L-leucine transport via diffusion (extracellular to periplasm)
   L-Leucine (leu__L_e) <-> L-Leucine (leu__L_p)  (default)
   MetaNetX MNXR101057

819. L-leucine transport via ABC system (periplasm)
   ATP + H2O + L-Leucine -> ADP + H+ + L-Leucine + Phosphate  (default)
   Genes: I6I11_03840
   Rhea 29807, 29808; MetaNetX MNXR101054

820. Lipoate transport via proton symport
   H+ (h_e) + Lipoate (lipoate_e) -> H+ (h_c) + Lipoate (lipoate_c)  (default)
   Genes: I6I11_00865

821. Lipoate-ATP adenylate transferase
   ATP + H+ + Lipoate -> Lipoyl-AMP + Diphosphate  (default)
   Genes: I6I11_00865

822. Lipoyl-adenylate protein ligase
   Lipoyl-AMP -> AMP + Lipoate (protein bound)  (default)
   Genes: I6I11_00865
   MetaNetX MNXR101080

823. Tripeptide transport
   ATP + H2O + Lysine-glutamine-glycine tripeptide -> ADP + H+ + Lysine-glutamine-glycine tripeptide + Phosphate  (default)
   Genes: I6I11_05890

824. Aminopeptidase
   H2O + Lysine-glutamine-glycine tripeptide -> L-Glutamate + Glycine + L-Lysine  (default)
   Genes: I6I11_03005

825. L lysine transport out via proton antiport reversible
   H+ (h_e) + L-Lysine (lys__L_c) -> H+ (h_c) + L-Lysine (lys__L_e)  (default)
   Genes: I6I11_01675
   MetaNetX MNXR101267

826. L-lysine transport via ABC system, EC 3.6.3.21
   ATP + H2O + L-Lysine -> ADP + H+ + L-Lysine + Phosphate  (default)
   Genes: I6I11_02985 or I6I11_02990
   Rhea 29887, 29888; MetaNetX MNXR101265

827. LYStiDF
   L-Lysine (lys__L_e) <-> L-Lysine (lys__L_c)  (default)
   Genes: I6I11_12865
   MetaNetX MNXR101269

828. L-lysine transport via diffusion (extracellular to periplasm)
   L-Lysine (lys__L_e) <-> L-Lysine (lys__L_p)  (default)
   MetaNetX MNXR101269

829. L-lysine transport via ABC system (periplasm), EC 3.6.3.21
   ATP + H2O + L-Lysine -> ADP + H+ + L-Lysine + Phosphate  (default)
   Genes: I6I11_02990 or I6I11_03840 or (I6I11_02985 and I6I11_02990)
   Rhea 29887, 29888; MetaNetX MNXR101265

830. L lactate reversible transport via proton symport
   H+ (h_e) + L-Lactate (lac__L_e) -> H+ (h_c) + L-Lactate (lac__L_c)  (default)
   Genes: I6I11_01295
   Rhea 29415, 29416; MetaNetX MNXR101277

831. L-lactate transport via diffusion (extracellular to periplasm)
   L-Lactate (lac__L_e) <-> L-Lactate (lac__L_p)  (default)
   Rhea 34987, 34988; MetaNetX MNXR100999

832. L-lactate reversible transport via proton symport (periplasm)
   H+ (h_p) + L-Lactate (lac__L_p) -> H+ (h_c) + L-Lactate (lac__L_c)  (default)
   Genes: I6I11_01295
   Rhea 29415, 29416; MetaNetX MNXR101277

833. MALTHPabc
   ATP + H2O + Maltoheptaose -> ADP + H+ + Maltoheptaose + Phosphate  (default)
   Genes: I6I11_12415 and I6I11_12420
   MetaNetX MNXR101352

834. Maltodextrin phosphorylase (maltoheptaose), EC 2.4.1.1
   Maltoheptaose + Phosphate <-> D-Glucose 1-phosphate + Maltohexaose  (default)
   Genes: I6I11_04405
   MetaNetX MNXR101634

835. Glucose-1-phosphatase, EC 3.1.3.10
   D-Glucose 1-phosphate + H2O -> D-Glucose + Phosphate  (default)
   Genes: I6I11_08150
   Rhea 19933, 19934; KEGG R00304; MetaNetX MNXR99844

836. Maltodextrin phosphorylase (maltopentaose), EC 2.4.1.1
   Maltopentaose + Phosphate <-> D-Glucose 1-phosphate + Maltotetraose  (default)
   Genes: I6I11_04405
   Rhea 29647, 29648; MetaNetX MNXR101632

837. Maltodextrin phosphorylase (maltohexaose), EC 2.4.1.1
   Maltohexaose + Phosphate <-> D-Glucose 1-phosphate + Maltopentaose  (default)
   Genes: I6I11_04405
   Rhea 29683, 29684; MetaNetX MNXR101633

838. Amylomaltase (maltopentaose), EC 2.4.1.25
   Maltose + Maltopentaose -> D-Glucose + Maltohexaose  (default)
   Genes: I6I11_05485
   MetaNetX MNXR95802

839. Amylomaltase (maltohexaose), EC 2.4.1.25
   Maltose + Maltohexaose -> D-Glucose + Maltoheptaose  (default)
   Genes: I6I11_05485
   MetaNetX MNXR95803

840. Amylomaltase (maltotetraose), EC 2.4.1.25
   Maltose + Maltotetraose -> D-Glucose + Maltopentaose  (default)
   Genes: I6I11_05485
   MetaNetX MNXR95801

841. Maltodextrin glucosidase (maltotetraose)
   H2O + Maltotetraose -> D-Glucose + Maltotriose  (default)
   Genes: I6I11_13215
   MetaNetX MNXR101620

842. Amylomaltase (maltotriose), EC 2.4.1.25
   Maltose + Maltotriose -> D-Glucose + Maltotetraose  (default)
   Genes: I6I11_05485
   MetaNetX MNXR95800

843. Maltodextrin glucosidase (maltotriose), EC 3.2.1.20
   H2O + Maltotriose -> D-Glucose + Maltose  (default)
   Genes: I6I11_13215
   MetaNetX MNXR101619

844. MNXR86162
   Maltose + Phosphate -> H2O + Maltose 6'-phosphate  (default)
   Genes: I6I11_00120

845. Maltose transport via ABC system, EC 3.6.3.19
   ATP + H2O + Maltose -> ADP + H+ + Maltose + Phosphate  (default)
   Genes: I6I11_12430 or (I6I11_12415 and I6I11_12425 and I6I11_12420)
   Rhea 22132, 22133; MetaNetX MNXR101362

846. Maltose transport via PEP:Pyr PTS
   Maltose + Phosphoenolpyruvate -> Maltose 6'-phosphate + Pyruvate  (default)
   Genes: I6I11_03765 and I6I11_03780
   MetaNetX MNXR101363

847. Malate transport via proton symport (3 H) (periplasm)
   3 H+ (h_p) + L-Malate (mal__L_p) -> 3 H+ (h_c) + L-Malate (mal__L_c)  (default)
   Genes: I6I11_02455 or I6I11_02710
   MetaNetX MNXR101371

848. L malate reversible transport via proton symport
   H+ (h_e) + L-Malate (mal__L_e) -> H+ (h_c) + L-Malate (mal__L_c)  (default)
   Genes: I6I11_01510
   MetaNetX MNXR101372

849. Namalate symporter
   L-Malate (mal__L_e) + Sodium (na1_e) -> L-Malate (mal__L_c) + Sodium (na1_c)  (default)
   Genes: I6I11_09945
   MetaNetX MNXR101368

850. D-mannose transport via PEP:Pyr PTS
   D-Mannose + Phosphoenolpyruvate -> D-Mannose 6-phosphate + Pyruvate  (default)
   Genes: I6I11_03765 and I6I11_03780
   MetaNetX MNXR101401

851. Mannose 6-phosphate phosphatase
   H2O + D-Mannose 6-phosphate -> D-Mannose + Phosphate  (default)
   Genes: I6I11_08150
   Rhea 28554, 28555; MetaNetX MNXR101671

852. Cytosine transport in via diffusion
   5-Methylcytosine (5mcsn_e) <-> 5-Methylcytosine (5mcsn_p)  (default)

853. Cytosine transport in via proton symport  periplasm
   5-Methylcytosine (5mcsn_p) + H+ (h_p) -> 5-Methylcytosine (5mcsn_c) + H+ (h_c)  (default)

854. 2C-methyl-D-erythritol 2,4 cyclodiphosphate dehydratase
   2-C-methyl-D-erythritol 2,4-cyclodiphosphate + 4 H+ -> 1-hydroxy-2-methyl-2-(E)-butenyl 4-diphosphate + H2O  (default)
   MetaNetX MNXR101447

855. Melibiose transport via diffusion (extracellular to periplasm)
   Melibiose (melib_e) <-> Melibiose (melib_p)  (default)
   MetaNetX MNXR138589

856. D-methionine transport via ABC system
   ATP + H2O + D-Methionine -> ADP + H+ + D-Methionine + Phosphate  (default)
   Genes: I6I11_11980 or I6I11_13245 or (I6I11_11975 and I6I11_11980 and I6I11_11985)
   Rhea 29767, 29768; MetaNetX MNXR101472

857. D Amino acid dehydrogenase  D met
   FAD + H2O + D-Methionine -> 2-keto-4-methylthiobutyrate + FADH2 + Ammonium + 2 H+  (default)
   Genes: I6I11_03625

858. L-Methionine R-oxide transport via ABC system
   ATP + H2O + L-methionine-R-sulfoxide -> ADP + H+ + L-methionine-R-sulfoxide + Phosphate  (default)
   Genes: I6I11_11985

859. L methionine R oxide transport via ABC system
   ATP + H2O + L methionine R oxide -> ADP + H+ + L methionine R oxide + Phosphate  (default)
   Genes: I6I11_11980
   MetaNetX MNXR101487

860. L methionine S oxide transport via ABC system
   ATP + H2O + L Methionine S oxide -> ADP + H+ + L Methionine S oxide + Phosphate  (default)
   Genes: I6I11_11980
   MetaNetX MNXR101482

861. L-methionine transport via ABC system
   ATP + H2O + L-Methionine -> ADP + H+ + L-Methionine + Phosphate  (default)
   Genes: I6I11_11975 or I6I11_11980 or I6I11_02985 or I6I11_02990 or (I6I11_11975 and I6I11_11980) or (I6I11_11980 and I6I11_11985) or (I6I11_11975 and I6I11_11980 and I6I11_11985)
   Rhea 29779, 29780; MetaNetX MNXR101489

862. L-methionine transport via diffusion (extracellular to periplasm)
   L-Methionine (met__L_e) <-> L-Methionine (met__L_p)  (default)
   MetaNetX MNXR101493

863. L-methionine transport via ABC system (periplasm)
   ATP + H2O + L-Methionine -> ADP + H+ + L-Methionine + Phosphate  (default)
   Genes: I6I11_11980 or I6I11_03840
   Rhea 29779, 29780; MetaNetX MNXR101489

864. Na+/fumarate symporter
   Fumarate (fum_e) + Sodium (na1_e) -> Fumarate (fum_c) + Sodium (na1_c)  (default)
   Genes: I6I11_09945

865. Magnesium transport in/out via permease (no H+)
   Magnesium (mg2_c) <-> Magnesium (mg2_e)  (default)
   Genes: I6I11_02600
   Rhea 29827, 29828; MetaNetX MNXR101507

866. Mannitol transport via PEP:Pyr PTS
   D-Mannitol + Phosphoenolpyruvate -> D-Mannitol 1-phosphate + Pyruvate  (default)
   Genes: I6I11_03765 and I6I11_03780
   MetaNetX MNXR101677

867. Murein polymerizing transglycosylase
   2 Undecaprenyl-diphospho-N-acetylmuramoyl-(N-acetylglucosamine)-L-ala-D-glu-meso-2,6-diaminopimeloyl-D-ala-D-ala -> Two linked disacharide pentapeptide murein units (uncrosslinked, middle of chain) + 2 Undecaprenyl diphosphate  (default)
   Genes: I6I11_08545 or I6I11_09085 or I6I11_10225 or (I6I11_09085 and I6I11_10225) or (I6I11_09085 and I6I11_04675) or (I6I11_09085 and I6I11_10225 and I6I11_04675)
   MetaNetX MNXR143249

868. Murein crosslinking transpeptidase 1A:(A2pm->D-ala) (periplasm)
   Two linked disacharide pentapeptide murein units (uncrosslinked, middle of chain) -> D-Alanine + Two disacharide linked murein units, pentapeptide crosslinked tetrapeptide (A2pm->D-ala) (middle of chain)  (default)
   Genes: I6I11_09360 or I6I11_10225
   MetaNetX MNXR101426

869. D-alanine transport via ABC peptide transporter
   D-Alanine + ATP + H2O -> ADP + D-Alanine + H+ + Phosphate  (default)

870. Murein D,D-endopeptidase (murein5px4p) (periplasm)
   H2O + Two disacharide linked murein units, pentapeptide crosslinked tetrapeptide (A2pm->D-ala) (middle of chain) -> Two linked disacharide pentapeptide and tetrapeptide murein units (uncrosslinked, middle of chain)  (default)
   Genes: I6I11_13610 or I6I11_02360 or I6I11_04790
   MetaNetX MNXR101436

871. Murein D,D-carboxypeptidase (murein5p4p) (periplasm), EC 3.4.16.4
   H2O + Two linked disacharide pentapeptide and tetrapeptide murein units (uncrosslinked, middle of chain) -> D-Alanine + Two linked disacharide tetrapeptide murein units (uncrosslinked, middle of chain)  (default)
   MetaNetX MNXR143208

872. Murein L,D-carboxypeptidase (murein4p4p) (periplasm), EC 3.4.17.13
   H2O + Two linked disacharide tetrapeptide murein units (uncrosslinked, middle of chain) -> D-Alanine + Two linked disacharide tetrapeptide and tripeptide murein units (uncrosslinked, middle of chain)  (default)
   MetaNetX MNXR143238

873. Murein L,D-carboxypeptidase (murein4p3p) (periplasm), EC 3.4.17.13
   H2O + Two linked disacharide tetrapeptide and tripeptide murein units (uncrosslinked, middle of chain) -> D-Alanine + Two linked disacharide tripeptide murein units (uncrosslinked, middle of chain)  (default)
   MetaNetX MNXR143240

874. Murein lytic transglycosylase (murein3p3p) (periplasm)
   Two linked disacharide tripeptide murein units (uncrosslinked, middle of chain) -> 2 N-Acetyl-D-glucosamine(anhydrous)N-Acetylmuramyl-tripeptide  (default)
   Genes: I6I11_03040
   MetaNetX MNXR143247

875. N-Acetyl-D-glucosamine(anhydrous)N-Acetylmuramyl-tripeptide amidase (periplasm)
   N-Acetyl-D-glucosamine(anhydrous)N-Acetylmuramyl-tripeptide + H2O -> L-alanine-D-glutamate-meso-2,6-diaminoheptanedioate + N-Acetyl-D-glucosamine(anhydrous)N-Acetylmuramic acid  (default)
   MetaNetX MNXR95543

876. Tripeptide (LalaDgluMdap) transport via ABC system (periplasm)
   L-alanine-D-glutamate-meso-2,6-diaminoheptanedioate + ATP + H2O -> L-alanine-D-glutamate-meso-2,6-diaminoheptanedioate + ADP + H+ + Phosphate  (default)
   Genes: I6I11_10375 or I6I11_10390 or I6I11_05595
   MetaNetX MNXR94970

877. UDP-N-acetylmuramate:L-alanyl-gamma-D-glutamyl-meso-diaminopimelate ligase
   L-alanine-D-glutamate-meso-2,6-diaminoheptanedioate + ATP + UDP-N-acetylmuramate -> ADP + H+ + Phosphate + UDP-N-acetylmuramoyl-L-alanyl-D-gamma-glutamyl-meso-2,6-diaminopimelate  (default)
   MetaNetX MNXR143440

878. UDP-N-acetylmuramoyl-L-alanyl-D-glutamyl-meso-2,6-diaminopimeloyl-D-alanyl-D-alanine synthetase, EC 6.3.2.10
   D-Alanyl-D-alanine + ATP + UDP-N-acetylmuramoyl-L-alanyl-D-gamma-glutamyl-meso-2,6-diaminopimelate -> ADP + H+ + Phosphate + UDP-N-acetylmuramoyl-L-alanyl-D-glutamyl-meso-2,6-diaminopimeloyl-D-alanyl-D-alanine  (default)
   Genes: I6I11_04690
   MetaNetX MNXR105094

879. GlcNAc-anhMurNAc tripeptide transport in via proton symport (periplasm)
   N-Acetyl-D-glucosamine(anhydrous)N-Acetylmuramyl-tripeptide (anhgm3p_p) + H+ (h_p) -> N-Acetyl-D-glucosamine(anhydrous)N-Acetylmuramyl-tripeptide (anhgm3p_c) + H+ (h_c)  (default)
   MetaNetX MNXR95545

880. N-Acetyl-D-glucosamine(anhydrous)N-Acetylmuramyl-tripeptide amidase
   N-Acetyl-D-glucosamine(anhydrous)N-Acetylmuramyl-tripeptide + H2O -> L-alanine-D-glutamate-meso-2,6-diaminoheptanedioate + N-Acetyl-D-glucosamine(anhydrous)N-Acetylmuramic acid  (default)
   MetaNetX MNXR95543

881. N-Acetyl-D-glucosamine(anhydrous)N-Acetylmuramyl beta -1,4-N-acetylglucosaminidase
   N-Acetyl-D-glucosamine(anhydrous)N-Acetylmuramic acid + H2O -> N-Acetyl-D-glucosamine + 1,6-anhydrous-N-Acetylmuramate  (default)
   Genes: I6I11_07930
   MetaNetX MNXR95550

882. 1,6-anhydrous-N-Acetylmuramate kinase
   1,6-anhydrous-N-Acetylmuramate + ATP + H2O -> N-acetylmuramate 6-phosphate + ADP + H+  (default)
   MetaNetX MNXR95840

883. N-Acetyl-D-glucosamine(anhydrous)N-Acetylmuramyl-tripeptide beta -1,4-N-acetylglucosaminidase
   N-Acetyl-D-glucosamine(anhydrous)N-Acetylmuramyl-tripeptide + H2O -> N-Acetyl-D-glucosamine + 1,6-anhydrous-N-Acetylmuramyl-tripeptide  (default)
   Genes: I6I11_07930
   MetaNetX MNXR95544

884. Anhydrous-N-Acetylmuramyl-tripeptide amidase
   1,6-anhydrous-N-Acetylmuramyl-tripeptide + H2O -> L-alanine-D-glutamate-meso-2,6-diaminoheptanedioate + 1,6-anhydrous-N-Acetylmuramate  (default)
   MetaNetX MNXR95792

885. Murein lytic transglycosylase (murein4p3p) (periplasm)
   Two linked disacharide tetrapeptide and tripeptide murein units (uncrosslinked, middle of chain) -> N-Acetyl-D-glucosamine(anhydrous)N-Acetylmuramyl-tripeptide + N-Acetyl-D-glucosamine(anhydrous)N-Acetylmuramyl-tetrapeptide  (default)
   Genes: I6I11_03040
   MetaNetX MNXR143246

886. N-Acetyl-D-glucosamine(anhydrous)N-Acetylmuramyl-tetrapeptide amidase (periplasm)
   N-Acetyl-D-glucosamine(anhydrous)N-Acetylmuramyl-tetrapeptide + H2O -> L-alanine-D-glutamate-meso-2,6-diaminoheptanedioate-D-alanine + N-Acetyl-D-glucosamine(anhydrous)N-Acetylmuramic acid  (default)
   MetaNetX MNXR95546

887. Tetrapeptide L,D-carboxypeptidase (periplasm)
   L-alanine-D-glutamate-meso-2,6-diaminoheptanedioate-D-alanine + H2O -> L-alanine-D-glutamate-meso-2,6-diaminoheptanedioate + D-Alanine  (default)
   Genes: I6I11_04790
   MetaNetX MNXR95049

888. Tetrapeptide (LalaDgluMdapDala) transport via ABC system (periplasm)
   L-alanine-D-glutamate-meso-2,6-diaminoheptanedioate-D-alanine + ATP + H2O -> L-alanine-D-glutamate-meso-2,6-diaminoheptanedioate-D-alanine + ADP + H+ + Phosphate  (default)
   Genes: I6I11_10375 or I6I11_10390 or I6I11_05595
   MetaNetX MNXR95050

889. Tetrapeptide L,D-carboxypeptidase
   L-alanine-D-glutamate-meso-2,6-diaminoheptanedioate-D-alanine + H2O -> L-alanine-D-glutamate-meso-2,6-diaminoheptanedioate + D-Alanine  (default)
   MetaNetX MNXR95049

890. N-Acetyl-D-glucosamine(anhydrous)N-Acetylmuramyl-tetrapeptide L,D-carboxypeptidase (periplasmic)
   N-Acetyl-D-glucosamine(anhydrous)N-Acetylmuramyl-tetrapeptide + H2O -> D-Alanine + N-Acetyl-D-glucosamine(anhydrous)N-Acetylmuramyl-tripeptide  (default)
   Genes: I6I11_04790
   MetaNetX MNXR95547

891. GlcNAc-anhMurNAc tetrapeptide transport in via proton symport (periplasm)
   N-Acetyl-D-glucosamine(anhydrous)N-Acetylmuramyl-tetrapeptide (anhgm4p_p) + H+ (h_p) -> N-Acetyl-D-glucosamine(anhydrous)N-Acetylmuramyl-tetrapeptide (anhgm4p_c) + H+ (h_c)  (default)
   MetaNetX MNXR95549

892. N-Acetyl-D-glucosamine(anhydrous)N-Acetylmuramyl-tetrapeptide beta -1,4-N-acetylglucosaminidase
   N-Acetyl-D-glucosamine(anhydrous)N-Acetylmuramyl-tetrapeptide + H2O -> N-Acetyl-D-glucosamine + 1,6-anhydrous-N-Acetylmuramyl-tetrapeptide  (default)
   Genes: I6I11_07930
   MetaNetX MNXR95548

893. Anhydrous-N-Acetylmuramyl-tetrapeptide L,D-carboxypeptidase
   1,6-anhydrous-N-Acetylmuramyl-tetrapeptide + H2O -> D-Alanine + 1,6-anhydrous-N-Acetylmuramyl-tripeptide  (default)
   MetaNetX MNXR95794

894. Murein lytic transglycosylase (murein4p4p) (periplasm)
   Two linked disacharide tetrapeptide murein units (uncrosslinked, middle of chain) -> 2 N-Acetyl-D-glucosamine(anhydrous)N-Acetylmuramyl-tetrapeptide  (default)
   Genes: I6I11_03040
   MetaNetX MNXR143245

895. Murein crosslinking transpeptidase 1B:(A2pm->A2pm) (periplasm)
   Two linked disacharide pentapeptide murein units (uncrosslinked, middle of chain) -> D-Alanyl-D-alanine + Two disacharide linked murein units, pentapeptide corsslinked tripeptide (A2pm->A2pm) (middle of chain)  (default)
   Genes: I6I11_09360 or I6I11_10225
   MetaNetX MNXR143204

896. D-alanyl-D-alanine (DalaDala) transport via ABC system (periplasm)
   D-Alanyl-D-alanine + ATP + H2O -> ADP + D-Alanyl-D-alanine + H+ + Phosphate  (default)
   Genes: I6I11_06025 or (I6I11_10385 and I6I11_05580) or (I6I11_05585 and I6I11_05590) or (I6I11_05585 and I6I11_05590 and I6I11_05580)
   MetaNetX MNXR95677

897. D-alanine-D-alanine dipeptidase, EC 3.4.13.22
   D-Alanyl-D-alanine + H2O -> 2 D-Alanine  (default)
   Genes: I6I11_12225
   Rhea 20661, 20662; KEGG R07651; MetaNetX MNXR95675

898. Murein L,D-endopeptidase (murein5px3p) (periplasm)
   H2O + Two disacharide linked murein units, pentapeptide corsslinked tripeptide (A2pm->A2pm) (middle of chain) -> Two linked disacharide pentapeptide and tripeptide murein units (uncrosslinked, middle of chain)  (default)
   Genes: I6I11_13610
   MetaNetX MNXR143243

899. Murein D,D-carboxypeptidase (murein5p3p) (periplasm), EC 3.4.16.4
   H2O + Two linked disacharide pentapeptide and tripeptide murein units (uncrosslinked, middle of chain) -> D-Alanine + Two linked disacharide tetrapeptide and tripeptide murein units (uncrosslinked, middle of chain)  (default)
   MetaNetX MNXR143209